Organism: Homo sapiens (part 2 of 4)

Steps, 1 in all:

Step 1, continued
  TP53 mutants (tetramerization) = any of TP53 L330H, TP53 L330P, TP53 L330R, TP53 G334V, TP53 R337C, TP53 R337H, TP53 R337L, TP53 R337P, TP53 F341C, TP53 R342P, TP53 L344P, TP53 L344R, TP53 A347T, TP53 K351E, TP53 F338I, TP53 L348S, TP53 A119Qfs*5, TP53 A119Rfs*6, TP53 A119Sfs*3, TP53 A129Cfs*20, TP53 A129Pfs*41, TP53 A129Pfs*42, TP53 A129Rfs*38, TP53 A129Vfs*20, TP53 A138Cfs*27, TP53 A138Gfs*11, TP53 A138Pfs*30, TP53 A138Pfs*32, TP53 A138Rfs*31, TP53 A159Hfs*21, TP53 A159Pfs*11, TP53 A161Dfs*19, TP53 A161Gfs*20, TP53 A161Hfs*19, TP53 A161Pfs*9, TP53 A161Sfs*8, TP53 A161Tfs*7, TP53 A189Cfs*20, TP53 A189Dfs*14, TP53 A189Gfs*20, TP53 A189Pfs*19, TP53 A189Pfs*58, TP53 A189Vfs*53, TP53 A276Lfs*29, TP53 A276Lfs*31, TP53 A276Tfs*64, TP53 A276Vfs*68, TP53 A307Gfs*30, TP53 A307Lfs*32, TP53 A307Rfs*39, TP53 A307Sfs*30, TP53 A307Tfs*29, TP53 A39Mfs*3, TP53 A39Qfs*5, TP53 A63Lfs*60, TP53 A63Tfs*66, TP53 A69Cfs*79, TP53 A69Gfs*80, TP53 A69Lfs*54, TP53 A69Vfs*54, TP53 A70Rfs*76, TP53 A74Gfs*50, TP53 A74Gfs*75, TP53 A74Pfs*49, TP53 A74Qfs*45, TP53 A74Sfs*71, TP53 A76Hfs*47, TP53 A76Vfs*55, TP53 A78Gfs*73, TP53 A78Qfs*45, TP53 A78Sfs*71, TP53 A78Yfs*68, TP53 A83Cfs*30, TP53 A83Cfs*63, TP53 A83Gfs*65, TP53 A83Gfs*66, TP53 A83Pfs*35, TP53 A83Pfs*39, TP53 A83Rfs*40, TP53 A84Gfs*65, TP53 A84Pfs*35, TP53 A84Pfs*39, TP53 A84Vfs*65, TP53 A86Cfs*63, TP53 A86Gfs*32, TP53 A86Gfs*63, TP53 A86Lfs*59, TP53 A86Pfs*33, TP53 A86Pfs*34, TP53 A86Vfs*55, TP53 A88Gfs*32, TP53 A88Gfs*44, TP53 A88Pfs*35, TP53 A88Sfs*61, TP53 A88Vfs*55, TP53 C124Afs*46, TP53 C124Ffs*47, TP53 C124Lfs*25, TP53 C124Wfs*25, TP53 C124Yfs*24, TP53 C135Afs*35, TP53 C135Ffs*36, TP53 C135Lfs*14, TP53 C135Sfs*35, TP53 C135Yfs*9, TP53 C141Afs*29, TP53 C141Afs*5, TP53 C141Sfs*26, TP53 C141Wfs*8, TP53 C176Afs*65, TP53 C176Afs*71, TP53 C176Mfs*68, TP53 C176Sfs*67, TP53 C182Afs*65, TP53 C182Afs*66, TP53 C229Lfs*18, TP53 C229Vfs*18, TP53 C229Yfs*10, TP53 C229Yfs*8, TP53 C238Hfs*21, TP53 C238Vfs*9, TP53 C242Afs*5, TP53 C242Gfs*20, TP53 C242Hfs*18, TP53 C242Hfs*21, TP53 C242Lfs*22, TP53 C242Tfs*98, TP53 C275Gfs*20, TP53 C275Lfs*31, TP53 C275Lfs*67, TP53 C275Lfs*70, TP53 C275Vfs*70, TP53 C277Ffs*68, TP53 C277Lfs*67, TP53 C277Vfs*68, TP53 D148Efs*23, TP53 D148Ffs*32, TP53 D148Gfs*2, TP53 D148Ifs*22, TP53 D148Pfs*21, TP53 D148Pfs*23, TP53 D184Afs*62, TP53 D184Efs*24, TP53 D184Efs*64, TP53 D184Ifs*63, TP53 D184Rfs*2, TP53 D184Vfs*63, TP53 D186Mfs*61, TP53 D186Wfs*22, TP53 D207Afs*39, TP53 D207Efs*6, TP53 D207Ffs*3, TP53 D207Gfs*2, TP53 D207Gfs*8, TP53 D207Kfs*6, TP53 D207Lfs*41, TP53 D207Mfs*40, TP53 D208Afs*39, TP53 D208Efs*38, TP53 D208Efs*7, TP53 D208Ffs*35, TP53 D208Ffs*42, TP53 D21Tfs*23, TP53 D228Lfs*11, TP53 D228Tfs*12, TP53 D228Tfs*19, TP53 D228Vfs*18, TP53 D259Afs*86, TP53 D259Qfs*3, TP53 D259Rfs*5, TP53 D259Tfs*86, TP53 D281Afs*26, TP53 D281Efs*18, TP53 D281Efs*26, TP53 D281Pfs*24, TP53 D281Tfs*64, TP53 D324Afs*29, TP53 D324Rfs*13, TP53 D324Vfs*21, TP53 D41Gfs*2, TP53 D41Mfs*3, TP53 D42Qfs*5, TP53 D48Efs*75, TP53 D48Gfs*4, TP53 D48Tfs*75, TP53 D49Efs*3, TP53 D49Yfs*2, TP53 D57Kfs*67, TP53 D57Sfs*86, TP53 D57Tfs*72, TP53 D57Vfs*64, TP53 D61Vfs*62, TP53 E171Gfs*4, TP53 E171Gfs*9, TP53 E171Lfs*2, TP53 E171Mfs*61, TP53 E171Rfs*3, TP53 E180Afs*65, TP53 E180Sfs*67, TP53 E198Afs*7, TP53 E198Gfs*11, TP53 E198Ifs*47, TP53 E198Kfs*49, TP53 E198Wfs*44, TP53 E204Gfs*46, TP53 E204Sfs*43, TP53 E204Tfs*39, TP53 E204Vfs*4, TP53 E204Wfs*41, TP53 E204Wfs*44, TP53 E221Afs*2, TP53 E221Gfs*25, TP53 E221Gfs*26, TP53 E221Sfs*26, TP53 E221Vfs*4, TP53 E224Afs*2, TP53 E224Gfs*4, TP53 E224Rfs*23, TP53 E258Gfs*6, TP53 E258Kfs*87, TP53 E258Pfs*85, TP53 E271Gfs*34, TP53 E271Gfs*73, TP53 E271Gfs*74, TP53 E285Gfs*20, TP53 E285Rfs*13, TP53 E285Rfs*21, TP53 E285Rfs*54, TP53 E285Rfs*60, TP53 E286Hfs*22, TP53 E286Kfs*59, TP53 E286Sfs*17, TP53 E287Kfs*53, TP53 E287Sfs*17, TP53 E294Afs*11, TP53 E294Gfs*12, TP53 E294Sfs*51, TP53 E294Vfs*12, TP53 E298Cfs*46, TP53 E298Dfs*47, TP53 E298Dfs*7, TP53 E298Gfs*43, TP53 E298Sfs*47, TP53 E298Tfs*48, TP53 E51Dfs*72, TP53 E51Gfs*6, TP53 E51Nfs*72, TP53 E51Pfs*59, TP53 E56Kfs*67, TP53 E56Rfs*6, TP53 E56Vfs*73, TP53 E62Kfs*65, TP53 E68Gfs*80, TP53 E68Rfs*55, TP53 E68Rfs*81, TP53 F109Gfs*37, TP53 F109Lfs*36, TP53 F109Sfs*14, TP53 F109Sfs*38, TP53 F109Tfs*16, TP53 F113Lfs*11, TP53 F113Pfs*37, TP53 F113Qfs*5, TP53 F113Sfs*10, TP53 F134Lfs*14, TP53 F19Ifs*10, TP53 F212Sfs*3, TP53 F270Lfs*2, TP53 F270Lfs*72, TP53 F270Vfs*72, TP53 F54Lfs*69, TP53 F54Sfs*69, TP53 G105Afs*18, TP53 G108Afs*34, TP53 G108Afs*39, TP53 G108Ffs*40, TP53 G108Rfs*41, TP53 G108Vfs*13, TP53 G108Vfs*15, TP53 G112Afs*11, TP53 G112Cfs*9, TP53 G112Lfs*36, TP53 G112Lfs*7, TP53 G117Dfs*26, TP53 G117Wfs*32, TP53 G154Afs*14, TP53 G154Afs*16, TP53 G154Afs*18, TP53 G154Afs*28, TP53 G154Pfs*25, TP53 G154Pfs*28, TP53 G154Rfs*22, TP53 G154Rfs*27, TP53 G154Vfs*18, TP53 G154Wfs*10, TP53 G187Afs*21, TP53 G187Vfs*60, TP53 G199Efs*48, TP53 G199Ffs*8, TP53 G199Ifs*42, TP53 G199Rfs*10, TP53 G226Afs*21, TP53 G226Dfs*3, TP53 G226Pfs*17, TP53 G244Afs*3, TP53 G244Afs*4, TP53 G244Efs*17, TP53 G244Rfs*19, TP53 G244Tfs*19, TP53 G245Afs*14, TP53 G245Afs*2, TP53 G245Efs*17, TP53 G245Pfs*16, TP53 G245Vfs*19, TP53 G262Lfs*2, TP53 G262Vfs*83, TP53 G262Wfs*80, TP53 G266Dfs*79, TP53 G266Efs*4, TP53 G279Efs*26, TP53 G279Efs*65, TP53 G279Kfs*59, TP53 G279Pfs*24, TP53 G279Pfs*69, TP53 G279Sfs*68, TP53 G293Efs*3, TP53 G293Rfs*13, TP53 G302Afs*42, TP53 G302Hfs*2, TP53 G302Rfs*4, TP53 G302Vfs*44, TP53 G59Efs*58, TP53 G59Qfs*84, TP53 G59Vfs*64, TP53 H115Afs*34, TP53 H115Cfs*27, TP53 H115Ffs*33, TP53 H115Ifs*8, TP53 H115Lfs*8, TP53 H115Qfs*4, TP53 H168Pfs*2, TP53 H168Qfs*2, TP53 H168Rfs*23, TP53 H168Rfs*3, TP53 H168Rfs*4, TP53 H168Rfs*5, TP53 H168Tfs*69, TP53 H178Afs*65, TP53 H178Pfs*2, TP53 H178Pfs*3, TP53 H178Pfs*69, TP53 H178Pfs*70, TP53 H178Qfs*3, TP53 H178Tfs*69, TP53 H179Lfs*68, TP53 H179Mfs*68, TP53 H179Pfs*2, TP53 H179Qfs*64, TP53 H193Qfs*48, TP53 H214Cfs*29, TP53 H214Gfs*5, TP53 H214Ifs*33, TP53 H214Lfs*33, TP53 H214Qfs*2, TP53 H214Qfs*7, TP53 H214Rfs*25, TP53 H214Tfs*2, TP53 H233Lfs*6, TP53 H233Pfs*6, TP53 H233Tfs*14, TP53 H233Vfs*8, TP53 H296Rfs*8, TP53 H296Tfs*49, TP53 H297Lfs*9, TP53 H297Pfs*48, TP53 H297Sfs*10, TP53 H297Tfs*48, TP53 I162Sfs*8, TP53 I162Tfs*8, TP53 I162Vfs*15, TP53 I162Wfs*10, TP53 I195Cfs*46, TP53 I195Kfs*9, TP53 I195Lfs*53, TP53 I195Mfs*13, TP53 I195Nfs*14, TP53 I195Pfs*13, TP53 I195Sfs*12, TP53 I195Sfs*52, TP53 I195Tfs*52, TP53 I195Wfs*50, TP53 I195Yfs*14, TP53 I232Qfs*5, TP53 I232Sfs*15, TP53 I251Hfs*11, TP53 I251Pfs*12, TP53 I251Sfs*94, TP53 I251Tfs*94, TP53 I254Hfs*8, TP53 I254Sfs*91, TP53 I254Tfs*7, TP53 I255Hfs*8, TP53 I255Nfs*9, TP53 I255Sfs*90, TP53 I50Mfs*4, TP53 I50Mfs*73, TP53 I50Nfs*72, TP53 K101Lfs*42, TP53 K120Mfs*25, TP53 K120Qfs*29, TP53 K120Sfs*3, TP53 K120Tfs*2, TP53 K132Cfs*37, TP53 K132Rfs*38, TP53 K139Afs*4, TP53 K139Dfs*9, TP53 K139Nfs*9, TP53 K139Rfs*31, TP53 K164Nfs*6, TP53 K164Sfs*3, TP53 K164Sfs*5, TP53 K164Sfs*6, TP53 K24Nfs*20, TP53 K291Gfs*12, TP53 K291Nfs*49, TP53 K291Qfs*15, TP53 K291Rfs*54, TP53 K291Sfs*51, TP53 K291Tfs*48, TP53 K292Gfs*52, TP53 K292Lfs*54, TP53 K292Nfs*7, TP53 K292Rfs*13, TP53 K319Afs*19, TP53 K319Nfs*18, TP53 K319Rfs*26, TP53 K320Efs*17, TP53 K320Mfs*21, TP53 K320Rfs*25, TP53 K321Efs*16, TP53 K321Nfs*24, TP53 L111Ffs*40, TP53 L111Ifs*8, TP53 L111Nfs*14, TP53 L111Qfs*13, TP53 L111Rfs*37, TP53 L114Cfs*30, TP53 L114Cfs*9, TP53 L114Ffs*33, TP53 L114Ffs*35, TP53 L130Cfs*20, TP53 L130Dfs*16, TP53 L130Pfs*19, TP53 L130Pfs*39, TP53 L130Pfs*41, TP53 L130Qfs*17, TP53 L130Sfs*40, TP53 L130Tfs*39, TP53 L137Rfs*33, TP53 L137Wfs*33, TP53 L145Afs*4, TP53 L14Sfs*15, TP53 L188Pfs*19, TP53 L188Pfs*58, TP53 L188Rfs*59, TP53 L188Tfs*21, TP53 L188Wfs*59, TP53 L194Hfs*14, TP53 L194Sfs*52, TP53 L201Afs*7, TP53 L201Cfs*46, TP53 L201Ffs*8, TP53 L201Ifs*47, TP53 L206Ffs*3, TP53 L206Ffs*35, TP53 L206Ffs*42, TP53 L206Wfs*41, TP53 L206Yfs*4, TP53 L22Yfs*22, TP53 L252Pfs*12, TP53 L252Pfs*92, TP53 L252Sfs*93, TP53 L257Gfs*6, TP53 L257Hfs*89, TP53 L257Hfs*9, TP53 L257Pfs*85, TP53 L257Rfs*6, TP53 L257Vfs*84, TP53 L257Wfs*88, TP53 L264Hfs*81, TP53 L264Sfs*8, TP53 L264Tfs*7, TP53 L264Yfs*81, TP53 L265Pfs*5, TP53 L265Tfs*7, TP53 L265Wfs*80, TP53 L26Pfs*11, TP53 L26Qfs*13, TP53 L289Pfs*56, TP53 L289Sfs*56, TP53 L299Afs*6, TP53 L299Afs*7, TP53 L299Cfs*46, TP53 L299Hfs*2, TP53 L299Rfs*46, TP53 L308Afs*28, TP53 L308Afs*6, TP53 L308Pfs*15, TP53 L308Sfs*30, TP53 L323Wfs*22, TP53 L32Cfs*12, TP53 L32Pfs*11, TP53 L35Cfs*9, TP53 L35Ffs*7, TP53 L35Ffs*8, TP53 L35Pfs*10, TP53 L43Afs*7, TP53 L43Cfs*9, TP53 L45Pfs*5, TP53 L45Vfs*6, TP53 L93Afs*57, TP53 L93Cfs*30, TP53 L93Ffs*53, TP53 L93Pfs*59, TP53 L93Rfs*30, TP53 L93Vfs*55, TP53 M133Cfs*37, TP53 M133Dfs*16, TP53 M133Ifs*12, TP53 M133Ifs*36, TP53 M133Lfs*42, TP53 M133Nfs*34, TP53 M133Pfs*13, TP53 M133Rfs*38, TP53 M133Sfs*37, TP53 M160Rfs*10, TP53 M160Wfs*10, TP53 M169Dfs*11, TP53 M169Ifs*12, TP53 M169Ifs*5, TP53 M237Cfs*10, TP53 M237Sfs*10, TP53 M237Vfs*2, TP53 M237Vfs*9, TP53 M243Hfs*18, TP53 M243Wfs*4, TP53 M246Afs*19, TP53 M246Ifs*92, TP53 M246Ifs*99, TP53 M246Rfs*19, TP53 M40Ifs*3, TP53 M40Lfs*7, TP53 M44Afs*7, TP53 M44Cfs*79, TP53 M44Sfs*79, TP53 M44Tfs*75, TP53 M66Gfs*80, TP53 M66Ifs*76, TP53 M66Nfs*83, TP53 M66Qfs*56, TP53 M66Sfs*57, TP53 M66Tfs*60, TP53 N131Cfs*27, TP53 N131Kfs*39, TP53 N131Pfs*19, TP53 N131Tfs*39, TP53 N200Ifs*47, TP53 N200Kfs*9, TP53 N200Vfs*4, TP53 N210Ffs*35, TP53 N210Hfs*5, TP53 N210Kfs*37, TP53 N210Kfs*6, TP53 N210Tfs*37, TP53 N210Tfs*7, TP53 N235Lfs*4, TP53 N235Tfs*12, TP53 N239Afs*5, TP53 N239Kfs*15, TP53 N239Kfs*22, TP53 N239Kfs*25, TP53 N239Lfs*22, TP53 N239Pfs*6, TP53 N239Tfs*8, TP53 N239Wfs*4, TP53 N247Rfs*97, TP53 N247Tfs*98, TP53 N263Ifs*82, TP53 N263Tfs*5, TP53 N263Tfs*7, TP53 N263Tfs*8, TP53 N268Efs*4, TP53 N268Kfs*4, TP53 N268Pfs*45, TP53 N268Qfs*3, TP53 N268Tfs*77, TP53 N288Afs*55, TP53 N288Efs*14, TP53 N288Ifs*18, TP53 N288Ifs*57, TP53 N288Kfs*15, TP53 N288Kfs*18, TP53 N288Kfs*59, TP53 N288Qfs*15, TP53 N288Rfs*13, TP53 N288Sfs*17, TP53 N288Tfs*55, TP53 N29Kfs*13, TP53 N29Kfs*14, TP53 N29Tfs*15, TP53 N30Kfs*13, TP53 N30Tfs*14, TP53 N310Kfs*26, TP53 N310Kfs*27, TP53 N310Qfs*27, TP53 N310Tfs*35, TP53 N311Kfs*26, TP53 N311Kfs*34, TP53 N311Qfs*26, TP53 N311Tfs*34, TP53 P128Lfs*42, TP53 P128Qfs*17, TP53 P128Qfs*18, TP53 P128Rfs*20, TP53 P128Tfs*12, TP53 P128Tfs*21, TP53 P13Lfs*2, TP53 P142Afs*5, TP53 P142Afs*7, TP53 P142Gfs*24, TP53 P142Lfs*28, TP53 P151Rfs*27, TP53 P151Tfs*30, TP53 P152Afs*14, TP53 P152Afs*28, TP53 P152Hfs*29, TP53 P152Lfs*29, TP53 P152Rfs*18, TP53 P152Rfs*24, TP53 P152Rfs*27, TP53 P152Tfs*30, TP53 P153Afs*16, TP53 P153Afs*28, TP53 P153Hfs*26, TP53 P153Lfs*28, TP53 P153Rfs*22, TP53 P153Sfs*13, TP53 P153Sfs*28, TP53 P177Lfs*3, TP53 P177Tfs*69, TP53 P190Lfs*53, TP53 P190Lfs*57, TP53 P190Sfs*12, TP53 P190Sfs*17, TP53 P191Lfs*53, TP53 P191Lfs*56, TP53 P191Sfs*15, TP53 P191Sfs*18, TP53 P191Yfs*14, TP53 P219Afs*3, TP53 P222Gfs*4, TP53 P222Lfs*24, TP53 P222Rfs*25, TP53 P222Sfs*26, TP53 P223Lfs*24, TP53 P223Rfs*4, TP53 P223Sfs*26, TP53 P278Lfs*28, TP53 P278Lfs*67, TP53 P278Lfs*68, TP53 P278Sfs*28, TP53 P278Wfs*27, TP53 P27Lfs*17, TP53 P295Lfs*50, TP53 P295Rfs*12, TP53 P300Qfs*44, TP53 P301Lfs*41, TP53 P301Qfs*44, TP53 P301Rfs*4, TP53 P309Lfs*31, TP53 P309Qfs*26, TP53 P316Afs*19, TP53 P316Lfs*21, TP53 P316Lfs*30, TP53 P316Sfs*21, TP53 P318Efs*16, TP53 P322Hfs*23, TP53 P322Tfs*15, TP53 P34Lfs*8, TP53 P36Afs*7, TP53 P36Rfs*8, TP53 P36Tfs*75, TP53 P36Wfs*4, TP53 P47Gfs*4, TP53 P47Hfs*2, TP53 P47Rfs*76, TP53 P58Qfs*65, TP53 P58Rfs*6, TP53 P60Qfs*63, TP53 P60Vfs*64, TP53 P67Lfs*54, TP53 P67Qfs*56, TP53 P67Rfs*81, TP53 P71Gfs*75, TP53 P71Sfs*78, TP53 P71Wfs*50, TP53 P72Lfs*48, TP53 P72Rfs*76, TP53 P75Lfs*48, TP53 P75Lfs*74, TP53 P75Yfs*68, TP53 P77Cfs*73, TP53 P77Lfs*44, TP53 P77Qfs*46, TP53 P77Rfs*71, TP53 P77Sfs*71, TP53 P80Lfs*43, TP53 P80Rfs*41, TP53 P82Afs*70, TP53 P82Gfs*66, TP53 P82Hfs*42, TP53 P82Rfs*41, TP53 P85Cfs*63, TP53 P85Hfs*37, TP53 P85Lfs*38, TP53 P85Lfs*58, TP53 P85Lfs*59, TP53 P87Ifs*54, TP53 P87Lfs*59, TP53 P87Qfs*36, TP53 P92Afs*57, TP53 P92Hfs*57, TP53 P92Vfs*55, TP53 P98Lfs*25, TP53 P98Yfs*26, TP53 Q100Gfs*37, TP53 Q100Lfs*42, TP53 Q100Rfs*23, TP53 Q100Sfs*54, TP53 Q104Afs*18, TP53 Q104Pfs*45, TP53 Q104Rfs*19, TP53 Q136Hfs*34, TP53 Q136Nfs*34, TP53 Q136Pfs*13, TP53 Q136Pfs*30, TP53 Q136Sfs*13, TP53 Q136Sfs*26, TP53 Q136Wfs*33, TP53 Q144Afs*16, TP53 Q144Afs*4, TP53 Q144Afs*5, TP53 Q144Cfs*25, TP53 Q144Ffs*32, TP53 Q144Gfs*2, TP53 Q144Hfs*26, TP53 Q144Hfs*4, TP53 Q144Pfs*5, TP53 Q144Rfs*26, TP53 Q144Sfs*26, TP53 Q165Afs*6, TP53 Q165Hfs*17, TP53 Q165Hfs*4, TP53 Q165Hfs*5, TP53 Q165Sfs*5, TP53 Q167Afs*13, TP53 Q167Hfs*12, TP53 Q167Hfs*3, TP53 Q167Hfs*4, TP53 Q167Lfs*2, TP53 Q167Nfs*4, TP53 Q167Rfs*3, TP53 Q167Sfs*3, TP53 Q167Tfs*14, TP53 Q16Rfs*28, TP53 Q192Afs*16, TP53 Q192Pfs*17, TP53 Q192Sfs*55, TP53 Q317Afs*19, TP53 Q317Hfs*28, TP53 Q317Pfs*20, TP53 Q317Rfs*28, TP53 Q317Sfs*28, TP53 Q38Kfs*6, TP53 Q38Sfs*4, TP53 Q38Wfs*4, TP53 Q52Hfs*71, TP53 Q52Kfs*67, TP53 Q52Lfs*68, TP53 Q52Lfs*73, TP53 Q52Nfs*71, TP53 Q52Pfs*5, TP53 R110Lfs*13, TP53 R110Pfs*14, TP53 R110Pfs*39, TP53 R110Qfs*15, TP53 R110Sfs*14, TP53 R110Vfs*13, TP53 R110Wfs*12, TP53 R156Afs*12, TP53 R156Afs*14, TP53 R156Hfs*26, TP53 R156Lfs*18, TP53 R156Lfs*25, TP53 R156Pfs*14, TP53 R156Pfs*25, TP53 R156Sfs*8, TP53 R158Afs*12, TP53 R158Hfs*21, TP53 R158Pfs*11, TP53 R158Pfs*12, TP53 R158Sfs*23, TP53 R158Sfs*8, TP53 R174Gfs*73, TP53 R174Kfs*24, TP53 R174Mfs*68, TP53 R174Pfs*70, TP53 R174Sfs*73, TP53 R175Afs*6, TP53 R175Afs*72, TP53 R175Lfs*5, TP53 R175Pfs*72, TP53 R181Lfs*4, TP53 R181Pfs*66, TP53 R196Cfs*46, TP53 R196Efs*51, TP53 R196Ffs*35, TP53 R196Ffs*8, TP53 R196Pfs*13, TP53 R196Sfs*12, TP53 R202Afs*7, TP53 R202Kfs*9, TP53 R209Cfs*6, TP53 R209Ffs*35, TP53 R209Hfs*5, TP53 R209Kfs*38, TP53 R209Kfs*6, TP53 R209Lfs*36, TP53 R209Sfs*5, TP53 R213Dfs*34, TP53 R213Ffs*35, TP53 R213Sfs*3, TP53 R213Tfs*2, TP53 R213Vfs*32, TP53 R248Gfs*97, TP53 R248Pfs*16, TP53 R248Pfs*92, TP53 R248Pfs*95, TP53 R248Qfs*15, TP53 R249Afs*14, TP53 R249Gfs*96, TP53 R249Kfs*15, TP53 R249Sfs*96, TP53 R249Tfs*14, TP53 R267Efs*65, TP53 R267Gfs*78, TP53 R267Tfs*5, TP53 R273Cfs*32, TP53 R273Cfs*73, TP53 R273Ffs*71, TP53 R273Lfs*33, TP53 R273Lfs*72, TP53 R273Vfs*72, TP53 R280Afs*62, TP53 R280Efs*26, TP53 R280Efs*65, TP53 R280Sfs*66, TP53 R280Tfs*64, TP53 R282Afs*23, TP53 R282Gfs*63, TP53 R282Pfs*24, TP53 R282Pfs*64, TP53 R283Afs*62, TP53 R283Hfs*22, TP53 R283Kfs*59, TP53 R283Lfs*23, TP53 R283Pfs*16, TP53 R283Pfs*24, TP53 R283Sfs*23, TP53 R283Sfs*56, TP53 R290Afs*55, TP53 R290Gfs*12, TP53 R290Kfs*53, TP53 R290Lfs*50, TP53 R290Qfs*15, TP53 R290Sfs*56, TP53 R306Afs*31, TP53 R306Efs*39, TP53 R306Lfs*32, TP53 R65Cfs*79, TP53 R65Efs*58, TP53 R65Kfs*84, TP53 R65Qfs*84, TP53 R65Tfs*84, TP53 S106Gfs*44, TP53 S106Qfs*43, TP53 S106Rfs*16, TP53 S106Tfs*17, TP53 S106Vfs*15, TP53 S116Afs*34, TP53 S116Vfs*23, TP53 S121Cfs*27, TP53 S121Ifs*28, TP53 S121Lfs*2, TP53 S127Ffs*36, TP53 S127Lfs*42, TP53 S127Pfs*43, TP53 S149Afs*72, TP53 S149Ffs*32, TP53 S149Hfs*31, TP53 S149Pfs*17, TP53 S149Pfs*21, TP53 S149Yfs*31, TP53 S15Rfs*28, TP53 S166Ifs*15, TP53 S183Rfs*2, TP53 S183Tfs*65, TP53 S185Afs*62, TP53 S185Rfs*23, TP53 S185Tfs*62, TP53 S20Qfs*24, TP53 S215Cfs*29, TP53 S215Cfs*6, TP53 S215Ifs*33, TP53 S215Ifs*36, TP53 S215Kfs*7, TP53 S215Mfs*27, TP53 S215Mfs*32, TP53 S215Vfs*32, TP53 S215Wfs*31, TP53 S227Hfs*9, TP53 S227Lfs*20, TP53 S227Vfs*2, TP53 S227Wfs*3, TP53 S240Ffs*23, TP53 S240Kfs*24, TP53 S240Qfs*24, TP53 S240Vfs*7, TP53 S241Lfs*22, TP53 S241Pfs*6, TP53 S241Wfs*19, TP53 S260Lfs*4, TP53 S260Pfs*85, TP53 S260Qfs*3, TP53 S261Tfs*2, TP53 S261Vfs*84, TP53 S269Cfs*32, TP53 S269Gfs*34, TP53 S269Kfs*3, TP53 S269Lfs*75, TP53 S269Rfs*21, TP53 S269Rfs*74, TP53 S269Tfs*76, TP53 S303Afs*42, TP53 S303Efs*3, TP53 S313Afs*32, TP53 S313Lfs*45, TP53 S313Pfs*33, TP53 S314Lfs*22, TP53 S314Rfs*25, TP53 S315Lfs*30, TP53 S315Nfs*24, TP53 S315Pfs*31, TP53 S315Wfs*22, TP53 S33Ffs*10, TP53 S33Pfs*11, TP53 S33Vfs*6, TP53 S37Cfs*79, TP53 S46Pfs*77, TP53 S46Vfs*6, TP53 S90Lfs*59, TP53 S90Pfs*33, TP53 S90Pfs*34, TP53 S94Cfs*30, TP53 S94Ffs*28, TP53 S94Ffs*55, TP53 S94Hfs*29, TP53 S94Ifs*54, TP53 S94Pfs*24, TP53 S94Yfs*29, TP53 S95Ffs*53, TP53 S95Gfs*37, TP53 S95Hfs*29, TP53 S95Ifs*54, TP53 S95Lfs*28, TP53 S96Cfs*52, TP53 S96Ffs*53, TP53 S96Lfs*27, TP53 S96Yfs*53, TP53 S99Ffs*55, TP53 S99Pfs*24, TP53 S99Rfs*23, TP53 T102Nfs*47, TP53 T102Pfs*21, TP53 T102Pfs*45, TP53 T118Cfs*27, TP53 T118Dfs*31, TP53 T118Gfs*6, TP53 T118Nfs*31, TP53 T118Qfs*5, TP53 T123Dfs*26, TP53 T123Hfs*24, TP53 T123Ifs*47, TP53 T123Rfs*48, TP53 T125Afs*46, TP53 T125Hfs*24, TP53 T125Ifs*47, TP53 T125Lfs*25, TP53 T125Rfs*45, TP53 T125Sfs*45, TP53 T140Cfs*6, TP53 T140Dfs*9, TP53 T140Mfs*28, TP53 T140Pfs*30, TP53 T150Afs*16, TP53 T150Hfs*20, TP53 T150Nfs*20, TP53 T155Afs*28, TP53 T155Hfs*21, TP53 T155Hfs*26, TP53 T155Pfs*15, TP53 T155Pfs*23, TP53 T155Pfs*25, TP53 T170Lfs*2, TP53 T170Rfs*4, TP53 T170Sfs*8, TP53 T18Hfs*26, TP53 T211Ffs*4, TP53 T211Ifs*33, TP53 T211Ifs*4, TP53 T211Lfs*36, TP53 T211Pfs*28, TP53 T230Hfs*9, TP53 T230Lfs*6, TP53 T230Pfs*17, TP53 T230Sfs*11, TP53 T231Ffs*15, TP53 T231Nfs*9, TP53 T231Pfs*16, TP53 T253Hfs*11, TP53 T253Ifs*93, TP53 T253Nfs*11, TP53 T253Pfs*92, TP53 T253Qfs*3, TP53 T253Sfs*91, TP53 T256Hfs*8, TP53 T256Hfs*89, TP53 T256Ifs*90, TP53 T256Kfs*87, TP53 T256Nfs*8, TP53 T256Nfs*89, TP53 T284Hfs*22, TP53 T284Ifs*57, TP53 T284Qfs*61, TP53 T284Rfs*19, TP53 T284Rfs*21, TP53 T304Ifs*41, TP53 T304Lfs*3, TP53 T304Lfs*41, TP53 T304Qfs*44, TP53 T304Yfs*2, TP53 T312Nfs*25, TP53 T312Pfs*20, TP53 T312Pfs*33, TP53 T55Mfs*68, TP53 T55Pfs*52, TP53 T81Nfs*42, TP53 T81Nfs*68, TP53 T81Pfs*49, TP53 T81Sfs*43, TP53 V122Afs*46, TP53 V122Cfs*27, TP53 V122Dfs*26, TP53 V122Hfs*24, TP53 V143Afs*21, TP53 V143Afs*29, TP53 V143Afs*4, TP53 V143Afs*5, TP53 V143Cfs*27, TP53 V143Gfs*2, TP53 V143Lfs*28, TP53 V143Rfs*6, TP53 V147Lfs*23, TP53 V147Rfs*27, TP53 V157Afs*24, TP53 V157Hfs*19, TP53 V157Hfs*21, TP53 V157Pfs*23, TP53 V157Pfs*9, TP53 V157Rfs*22, TP53 V157Rfs*24, TP53 V157Sfs*13, TP53 V157Wfs*10, TP53 V172Lfs*2, TP53 V173Afs*6, TP53 V173Efs*7, TP53 V173Rfs*23, TP53 V173Tfs*69, TP53 V203Gfs*5, TP53 V203Wfs*44, TP53 V216Afs*28, TP53 V216Gfs*31, TP53 V216Gfs*4, TP53 V216Gfs*5, TP53 V217Gfs*30, TP53 V217Gfs*31, TP53 V218Cfs*29, TP53 V218Gfs*30, TP53 V218Gfs*4, TP53 V218Sfs*26, TP53 V218Wfs*30, TP53 V225Ffs*23, TP53 V225Gfs*20, TP53 V225Lfs*22, TP53 V225Wfs*3, TP53 V272Afs*33, TP53 V272Cfs*73, TP53 V272Gfs*73, TP53 V274Afs*33, TP53 V274Cfs*32, TP53 V274Ffs*71, TP53 V73Afs*51, TP53 V73Afs*76, TP53 V73Gfs*50, TP53 V73Lfs*43, TP53 V73Rfs*51, TP53 V73Rfs*76, TP53 V73Wfs*50, TP53 V97Lfs*25, TP53 V97Sfs*26, TP53 V97Tfs*66, TP53 W146Ifs*22, TP53 W146Lfs*23, TP53 W146Pfs*19, TP53 W146Vfs*3, TP53 W53Cfs*4, TP53 W53Gfs*70, TP53 W53Mfs*4, TP53 W53Yfs*2, TP53 W91Cfs*32, TP53 W91Cfs*52, TP53 W91Cfs*57, TP53 W91Gfs*32, TP53 W91Vfs*13, TP53 Y103Efs*23, TP53 Y103Gfs*44, TP53 Y103Lfs*42, TP53 Y103Lfs*46, TP53 Y103Rfs*19, TP53 Y103Tfs*20, TP53 Y103Vfs*15, TP53 Y107Sfs*38, TP53 Y107Tfs*16, TP53 Y107Tfs*44, TP53 Y107Vfs*13, TP53 Y126Qfs*18, TP53 Y126Sfs*44, TP53 Y126Tfs*44, TP53 Y163Hfs*4, TP53 Y163Lfs*18, TP53 Y163Qfs*17, TP53 Y163Tfs*14, TP53 Y163Tfs*7, TP53 Y205Ffs*8, TP53 Y205Ifs*42, TP53 Y205Lfs*4, TP53 Y205Sfs*4, TP53 Y205Tfs*37, TP53 Y220Hfs*5, TP53 Y220Lfs*2, TP53 Y220Mfs*27, TP53 Y220Rfs*25, TP53 Y234Ifs*6, TP53 Y234Lfs*4, TP53 Y234Pfs*7, TP53 Y234Qfs*5, TP53 Y234Sfs*15, TP53 Y234Tfs*11, TP53 Y236Tfs*11, TP53 C124*, TP53 C135*, TP53 C141*, TP53 C176*, TP53 C182*, TP53 C229*, TP53 C238*, TP53 C242*, TP53 C275*, TP53 C277*, TP53 D148*, TP53 D186*, TP53 D208*, TP53 D228*, TP53 D48*, TP53 D61*, TP53 E11*, TP53 E171*, TP53 E180*, TP53 E198*, TP53 E204*, TP53 E221*, TP53 E224*, TP53 E258*, TP53 E271*, TP53 E285*, TP53 E286*, TP53 E287*, TP53 E294*, TP53 E298*, TP53 E51*, TP53 E56*, TP53 E62*, TP53 E68*, TP53 G199*, TP53 G266*, TP53 G279*, TP53 G293*, TP53 G325*, TP53 H179*, TP53 I50*, TP53 K101*, TP53 K120*, TP53 K132*, TP53 K139*, TP53 K164*, TP53 K291*, TP53 K292*, TP53 K305*, TP53 K319*, TP53 K320*, TP53 K321*, TP53 L114*, TP53 L188*, TP53 L201*, TP53 L206*, TP53 L35*, TP53 L43*, TP53 M237*, TP53 M243*, TP53 M246*, TP53 N239*, TP53 N268*, TP53 P223*, TP53 Q100*, TP53 Q104*, TP53 Q136*, TP53 Q144*, TP53 Q16*, TP53 Q165*, TP53 Q167*, TP53 Q192*, TP53 Q317*, TP53 Q38*, TP53 Q5*, TP53 Q52*, TP53 R174*, TP53 R196*, TP53 R209*, TP53 R213*, TP53 R248*, TP53 R280*, TP53 R306*, TP53 R65*, TP53 S166*, TP53 S183*, TP53 S20*, TP53 S227*, TP53 S240*, TP53 S261*, TP53 S315*, TP53 S33*, TP53 S94*, TP53 V173*, TP53 W146*, TP53 W23*, TP53 W53*, TP53 W91*, TP53 Y103*, TP53 Y107*, TP53 Y126*, TP53 Y163*, TP53 Y205*, TP53 Y220*, TP53 Y234*, TP53 Y236*, TP53 Y327*, TP53 L330F, TP53 L330I, TP53 G334E, TP53 G334W, TP53 R337G, TP53 R337S, TP53 K351R, TP53 K351N, TP53 K351*, TP53 Q354*, TP53 F341L, TP53 F341S, TP53 F341V, TP53 A347D, TP53 A347P
  TP53 A119Qfs*5: with Replacement of residues 119 to 122 by QPSL
  TP53 A119Rfs*6: with Replacement of residues 119 to 123 by RQPSL
  TP53 A119Sfs*3: with Replacement of residues 119 to 120 by SL
  TP53 A129Cfs*20: with Replacement of residues 129 to 147 by CPQQDVLPTGQDLPCAAVG
  TP53 A129Pfs*41: with Replacement of residues 129 to 168 by PSTRCFANWPRPALCSCGLIPHPRPAPASAPWPSTSSHST
  TP53 A129Pfs*42: with Replacement of residues 129 to 169 by PPSTRCFANWPRPALCSCGLIPHPRPAPASAPWPSTSSHST
  TP53 A129Rfs*38: with Replacement of residues 129 to 165 by RCFANWPRPALCSCGLIPHPRPAPASAPWPSTSSHST
  TP53 A129Vfs*20: with Replacement of residues 129 to 147 by VPQQDVLPTGQDLPCAAVG
  TP53 A138Cfs*27: with Replacement of residues 138 to 163 by CSCGLIPHPRPAPASAPWPSTSSHST
  TP53 A138Gfs*11: with Replacement of residues 138 to 147 by GQDLPCAAVG
  TP53 A138Pfs*30: with Replacement of residues 138 to 166 by PALCSCGLIPHPRPAPASAPWPSTSSHST
  TP53 A138Pfs*32: with Replacement of residues 138 to 168 by PRPALCSCGLIPHPRPAPASAPWPSTSSHST
  TP53 A138Rfs*31: with Replacement of residues 138 to 167 by RPALCSCGLIPHPRPAPASAPWPSTSSHST
  TP53 A159Hfs*21: with Replacement of residues 159 to 178 by HGHLQAVTAHDGGCEALPPP
  TP53 A159Pfs*11: with Replacement of residues 159 to 168 by PWPSTSSHST
  TP53 A161Dfs*19: with Replacement of residues 161 to 178 by DLQAVTAHDGGCEALPPP
  TP53 A161Gfs*20: with Replacement of residues 161 to 179 by GHLQAVTAHDGGCEALPPP
  TP53 A161Hfs*19: with Replacement of residues 161 to 178 by HLQAVTAHDGGCEALPPP
  TP53 A161Pfs*9: with Replacement of residues 161 to 168 by PSTSSHST
  TP53 A161Sfs*8: with Replacement of residues 161 to 167 by STSSHST
  TP53 A161Tfs*7: with Replacement of residues 161 to 166 by TSSHST
  TP53 A189Cfs*20: with Replacement of residues 189 to 207 by CPSSASYPSGRKFACGVFG
  TP53 A189Dfs*14: with Replacement of residues 189 to 201 by DPSGRKFACGVFG
  TP53 A189Gfs*20: with Replacement of residues 189 to 207 by GPSSASYPSGRKFACGVFG
  TP53 A189Pfs*19: with Replacement of residues 189 to 206 by PSSASYPSGRKFACGVFG
  TP53 A189Pfs*58: with Replacement of residues 189 to 245 by PLLSILSEWKEICVWSIWMTETLFDIVWWCPMSRLRLALTVPPSTTTTCVTVPAWAA
  TP53 A189Vfs*53: with Replacement of residues 189 to 240 by VSEWKEICVWSIWMTETLFDIVWWCPMSRLRLALTVPPSTTTTCVTVPAWAA
  TP53 A276Lfs*29: with Replacement of residues 276 to 303 by LSWERPAHRGRESPQERGASPRAAPREH
  TP53 A276Lfs*31: with Replacement of residues 276 to 305 by LCLSWERPAHRGRESPQERGASPRAAPREH
  TP53 A276Tfs*64: with Replacement of residues 276 to 338 by TGAQRKRISARKGSLTTSCPQGALSEHCPTTPAPLPSQRRNHWMENISPFRSVGVSASRCSES
  TP53 A276Vfs*68: with Replacement of residues 276 to 342 by VLGETGAQRKRISARKGSLTTSCPQGALSEHCPTTPAPLPSQRRNHWMENISPFRSVGVSASRCSES
  TP53 A307Gfs*30: with Replacement of residues 307 to 335 by GTAQQHQLLSPAKEETTGWRIFHPSDPWA
  TP53 A307Lfs*32: with Replacement of residues 307 to 337 by LLSTAQQHQLLSPAKEETTGWRIFHPSDPWA
  TP53 A307Rfs*39: with Replacement of residues 307 to 344 by RHCPTTPAPLPSQRRNHWMENISPFRSVGVSASRCSES
  TP53 A307Sfs*30: with Replacement of residues 307 to 335 by STAQQHQLLSPAKEETTGWRIFHPSDPWA
  TP53 A307Tfs*29: with Replacement of residues 307 to 334 by TAQQHQLLSPAKEETTGWRIFHPSDPWA
  TP53 A39Mfs*3: with Replacement of residues 39 to 40 by MI
  TP53 A39Qfs*5: with Replacement of residues 39 to 42 by QWMI
  TP53 A63Lfs*60: with Replacement of residues 63 to 121 by LPECQRLLPPWPLHQQLLHRRPLHQPPPGPCHLLSLPRKPTRAATVSVWASCILGQPSL
  TP53 A63Tfs*66: with Replacement of residues 63 to 127 by TQVQMKLPECQRLLPPWPLHQQLLHRRPLHQPPPGPCHLLSLPRKPTRAATVSVWASCILGQPSL
  TP53 A69Cfs*79: with Replacement of residues 69 to 146 by CSPRGPCTSSSYTGGPCTSPLLAPVIFCPFPENLPGQLRFPSGLLAFWDSQVCDLHVLPCPQQDVLPTGQDLPCAAVG
  TP53 A69Gfs*80: with Replacement of residues 69 to 147 by GCSPRGPCTSSSYTGGPCTSPLLAPVIFCPFPENLPGQLRFPSGLLAFWDSQVCDLHVLPCPQQDVLPTGQDLPCAAVG
  TP53 A69Lfs*54: with Replacement of residues 69 to 121 by LLPPWPLHQQLLHRRPLHQPPPGPCHLLSLPRKPTRAATVSVWASCILGQPSL
  TP53 A69Vfs*54: with Replacement of residues 69 to 121 by VLPPWPLHQQLLHRRPLHQPPPGPCHLLSLPRKPTRAATVSVWASCILGQPSL
  TP53 A70Rfs*76: with Replacement of residues 70 to 144 by RGPCTSSSYTGGPCTSPLLAPVIFCPFPENLPGQLRFPSGLLAFWDSQVCDLHVLPCPQQDVLPTGQDLPCAAVG
  TP53 A74Gfs*50: with Replacement of residues 74 to 122 by GPLHQQLLHRRPLHQPPPGPCHLLSLPRKPTRAATVSVWASCILGQPSL
  TP53 A74Gfs*75: with Replacement of residues 74 to 147 by GPCTSSSYTGGPCTSPLLAPVIFCPFPENLPGQLRFPSGLLAFWDSQVCDLHVLPCPQQDVLPTGQDLPCAAVG
  TP53 A74Pfs*49: with Replacement of residues 74 to 121 by PLHQQLLHRRPLHQPPPGPCHLLSLPRKPTRAATVSVWASCILGQPSL
  TP53 A74Qfs*45: with Replacement of residues 74 to 117 by QLLHRRPLHQPPPGPCHLLSLPRKPTRAATVSVWASCILGQPSL
  TP53 A74Sfs*71: with Replacement of residues 74 to 143 by SSSYTGGPCTSPLLAPVIFCPFPENLPGQLRFPSGLLAFWDSQVCDLHVLPCPQQDVLPTGQDLPCAAVG
  TP53 A76Hfs*47: with Replacement of residues 76 to 121 by HQQLLHRRPLHQPPPGPCHLLSLPRKPTRAATVSVWASCILGQPSL
  TP53 A76Vfs*55: with Replacement of residues 76 to 129 by VIFCPFPENLPGQLRFPSGLLAFWDSQVCDLHVLPCPQQDVLPTGQDLPCAAVG
  TP53 A78Gfs*73: with Replacement of residues 78 to 149 by GTSSSYTGGPCTSPLLAPVIFCPFPENLPGQLRFPSGLLAFWDSQVCDLHVLPCPQQDVLPTGQDLPCAAVG
  TP53 A78Qfs*45: with Replacement of residues 78 to 121 by QLLHRRPLHQPPPGPCHLLSLPRKPTRAATVSVWASCILGQPSL
  TP53 A78Sfs*71: with Replacement of residues 78 to 147 by SSSYTGGPCTSPLLAPVIFCPFPENLPGQLRFPSGLLAFWDSQVCDLHVLPCPQQDVLPTGQDLPCAAVG
  TP53 A78Yfs*68: with Replacement of residues 78 to 144 by YTGGPCTSPLLAPVIFCPFPENLPGQLRFPSGLLAFWDSQVCDLHVLPCPQQDVLPTGQDLPCAAVG
  TP53 A83Cfs*30: with Replacement of residues 83 to 111 by CHLLSLPRKPTRAATVSVWASCILGQPSL
  TP53 A83Cfs*63: with Replacement of residues 83 to 144 by CTSPLLAPVIFCPFPENLPGQLRFPSGLLAFWDSQVCDLHVLPCPQQDVLPTGQDLPCAAVG
  TP53 A83Gfs*65: with Replacement of residues 83 to 146 by GPCTSPLLAPVIFCPFPENLPGQLRFPSGLLAFWDSQVCDLHVLPCPQQDVLPTGQDLPCAAVG
  TP53 A83Gfs*66: with Replacement of residues 83 to 147 by GGPCTSPLLAPVIFCPFPENLPGQLRFPSGLLAFWDSQVCDLHVLPCPQQDVLPTGQDLPCAAVG
  TP53 A83Pfs*35: with Replacement of residues 83 to 116 by PPPGPCHLLSLPRKPTRAATVSVWASCILGQPSL
  TP53 A83Pfs*39: with Replacement of residues 83 to 120 by PLHQPPPGPCHLLSLPRKPTRAATVSVWASCILGQPSL
  TP53 A83Rfs*40: with Replacement of residues 83 to 121 by RPLHQPPPGPCHLLSLPRKPTRAATVSVWASCILGQPSL
  TP53 A84Gfs*65: with Replacement of residues 84 to 147 by GPCTSPLLAPVIFCPFPENLPGQLRFPSGLLAFWDSQVCDLHVLPCPQQDVLPTGQDLPCAAVG
  TP53 A84Pfs*35: with Replacement of residues 84 to 117 by PPPGPCHLLSLPRKPTRAATVSVWASCILGQPSL
  TP53 A84Pfs*39: with Replacement of residues 84 to 121 by PLHQPPPGPCHLLSLPRKPTRAATVSVWASCILGQPSL
  TP53 A84Vfs*65: with Replacement of residues 84 to 147 by VPCTSPLLAPVIFCPFPENLPGQLRFPSGLLAFWDSQVCDLHVLPCPQQDVLPTGQDLPCAAVG
  TP53 A86Cfs*63: with Replacement of residues 86 to 147 by CTSPLLAPVIFCPFPENLPGQLRFPSGLLAFWDSQVCDLHVLPCPQQDVLPTGQDLPCAAVG
  TP53 A86Gfs*32: with Replacement of residues 86 to 116 by GPCHLLSLPRKPTRAATVSVWASCILGQPSL
  TP53 A86Gfs*63: with Replacement of residues 86 to 147 by GTSPLLAPVIFCPFPENLPGQLRFPSGLLAFWDSQVCDLHVLPCPQQDVLPTGQDLPCAAVG
  TP53 A86Lfs*59: with Replacement of residues 86 to 143 by LLAPVIFCPFPENLPGQLRFPSGLLAFWDSQVCDLHVLPCPQQDVLPTGQDLPCAAVG
  TP53 A86Pfs*33: with Replacement of residues 86 to 117 by PGPCHLLSLPRKPTRAATVSVWASCILGQPSL
  TP53 A86Pfs*34: with Replacement of residues 86 to 118 by PPGPCHLLSLPRKPTRAATVSVWASCILGQPSL
  TP53 A86Vfs*55: with Replacement of residues 86 to 139 by VIFCPFPENLPGQLRFPSGLLAFWDSQVCDLHVLPCPQQDVLPTGQDLPCAAVG
  TP53 A88Gfs*32: with Replacement of residues 88 to 118 by GPCHLLSLPRKPTRAATVSVWASCILGQPSL
  TP53 A88Gfs*44: with Replacement of residues 88 to 130 by GQLRFPSGLLAFWDSQVCDLHVLPCPQQDVLPTGQDLPCAAVG
  TP53 A88Pfs*35: with Replacement of residues 88 to 121 by PPPGPCHLLSLPRKPTRAATVSVWASCILGQPSL
  TP53 A88Sfs*61: with Replacement of residues 88 to 147 by SPLLAPVIFCPFPENLPGQLRFPSGLLAFWDSQVCDLHVLPCPQQDVLPTGQDLPCAAVG
  TP53 A88Vfs*55: with Replacement of residues 88 to 141 by VIFCPFPENLPGQLRFPSGLLAFWDSQVCDLHVLPCPQQDVLPTGQDLPCAAVG
  TP53 C124Afs*46: with Replacement of residues 124 to 168 by ARTPLPSTRCFANWPRPALCSCGLIPHPRPAPASAPWPSTSSHST
  TP53 C124Ffs*47: with Replacement of residues 124 to 169 by FARTPLPSTRCFANWPRPALCSCGLIPHPRPAPASAPWPSTSSHST
  TP53 C124Lfs*25: with Replacement of residues 124 to 147 by LHVLPCPQQDVLPTGQDLPCAAVG
  TP53 C124Wfs*25: with Replacement of residues 124 to 147 by WHVLPCPQQDVLPTGQDLPCAAVG
  TP53 C124Yfs*24: with Replacement of residues 124 to 146 by YVLPCPQQDVLPTGQDLPCAAVG
  TP53 C135Afs*35: with Replacement of residues 135 to 168 by ANWPRPALCSCGLIPHPRPAPASAPWPSTSSHST
  TP53 C135Ffs*36: with Replacement of residues 135 to 169 by FANWPRPALCSCGLIPHPRPAPASAPWPSTSSHST
  TP53 C135Lfs*14: with Replacement of residues 135 to 147 by LPTGQDLPCAAVG
  TP53 C135Sfs*35: with Replacement of residues 135 to 168 by SNWPRPALCSCGLIPHPRPAPASAPWPSTSSHST
  TP53 C135Yfs*9: with Replacement of residues 135 to 142 by YLPCAAVG
  TP53 C141Afs*29: with Replacement of residues 141 to 168 by ALCSCGLIPHPRPAPASAPWPSTSSHST
  TP53 C141Afs*5: with Replacement of residues 141 to 144 by AAVG
  TP53 C141Sfs*26: with Replacement of residues 141 to 165 by SCGLIPHPRPAPASAPWPSTSSHST
  TP53 C141Wfs*8: with Replacement of residues 141 to 147 by WPCAAVG
  TP53 C176Afs*65: with Replacement of residues 176 to 239 by AQIAMVWPLLSILSEWKEICVWSIWMTETLFDIVWWCPMSRLRLALTVPPSTTTTCVTVPAWAA
  TP53 C176Afs*71: with Replacement of residues 176 to 245 by APTMSAAQIAMVWPLLSILSEWKEICVWSIWMTETLFDIVWWCPMSRLRLALTVPPSTTTTCVTVPAWAA
  TP53 C176Mfs*68: with Replacement of residues 176 to 242 by MSAAQIAMVWPLLSILSEWKEICVWSIWMTETLFDIVWWCPMSRLRLALTVPPSTTTTCVTVPAWAA
  TP53 C176Sfs*67: with Replacement of residues 176 to 241 by SAAQIAMVWPLLSILSEWKEICVWSIWMTETLFDIVWWCPMSRLRLALTVPPSTTTTCVTVPAWAA
  TP53 C182Afs*65: with Replacement of residues 182 to 245 by AQIAMVWPLLSILSEWKEICVWSIWMTETLFDIVWWCPMSRLRLALTVPPSTTTTCVTVPAWAA
  TP53 C182Afs*66: with Replacement of residues 182 to 246 by AAQIAMVWPLLSILSEWKEICVWSIWMTETLFDIVWWCPMSRLRLALTVPPSTTTTCVTVPAWAA
  TP53 C229Lfs*18: with Replacement of residues 229 to 245 by LPPSTTTTCVTVPAWAA
  TP53 C229Vfs*18: with Replacement of residues 229 to 245 by VPPSTTTTCVTVPAWAA
  TP53 C229Yfs*10: with Replacement of residues 229 to 237 by YHHPLQLHV
  TP53 C229Yfs*8: with Replacement of residues 229 to 235 by YPLQLHV
  TP53 C238Hfs*21: with Replacement of residues 238 to 257 by HGRHEPEAHPHHHHTGRLQW
  TP53 C238Vfs*9: with Replacement of residues 238 to 245 by VTVPAWAA
  TP53 C242Afs*5: with Replacement of residues 242 to 245 by AWAA
  TP53 C242Gfs*20: with Replacement of residues 242 to 260 by GRHEPEAHPHHHHTGRLQW
  TP53 C242Hfs*18: with Replacement of residues 242 to 258 by HEPEAHPHHHHTGRLQW
  TP53 C242Hfs*21: with Replacement of residues 242 to 261 by HGRHEPEAHPHHHHTGRLQW
  TP53 C242Lfs*22: with Replacement of residues 242 to 262 by LHGRHEPEAHPHHHHTGRLQW
  TP53 C242Tfs*98: with Replacement of residues 242 to 338 by TGGPSSPSSHWKTPVVIYWDGTALRCVFVPVLGETGAQRKRISARKGSLTTSCPQGALSEHCPTTPAPLPSQRRNHWMENISPFRSVGVSASRCSES
  TP53 C275Gfs*20: with Replacement of residues 275 to 293 by GRESPQERGASPRAAPREH
  TP53 C275Lfs*31: with Replacement of residues 275 to 304 by LCLSWERPAHRGRESPQERGASPRAAPREH
  TP53 C275Lfs*67: with Replacement of residues 275 to 340 by LGETGAQRKRISARKGSLTTSCPQGALSEHCPTTPAPLPSQRRNHWMENISPFRSVGVSASRCSES
  TP53 C275Lfs*70: with Replacement of residues 275 to 343 by LPVLGETGAQRKRISARKGSLTTSCPQGALSEHCPTTPAPLPSQRRNHWMENISPFRSVGVSASRCSES
  TP53 C275Vfs*70: with Replacement of residues 275 to 343 by VPVLGETGAQRKRISARKGSLTTSCPQGALSEHCPTTPAPLPSQRRNHWMENISPFRSVGVSASRCSES
  TP53 C277Ffs*68: with Replacement of residues 277 to 343 by FLGETGAQRKRISARKGSLTTSCPQGALSEHCPTTPAPLPSQRRNHWMENISPFRSVGVSASRCSES
  TP53 C277Lfs*67: with Replacement of residues 277 to 342 by LGETGAQRKRISARKGSLTTSCPQGALSEHCPTTPAPLPSQRRNHWMENISPFRSVGVSASRCSES
  TP53 C277Vfs*68: with Replacement of residues 277 to 343 by VLGETGAQRKRISARKGSLTTSCPQGALSEHCPTTPAPLPSQRRNHWMENISPFRSVGVSASRCSES
  TP53 D148Efs*23: with Replacement of residues 148 to 169 by EFPHPRPAPASAPWPSTSSHST
  TP53 D148Ffs*32: with Replacement of residues 148 to 178 by FHTPARHPRPRHGHLQAVTAHDGGCEALPPP
  TP53 D148Gfs*2: with Replacement of residues 148 to 148 by G
  TP53 D148Ifs*22: with Replacement of residues 148 to 168 by IPHPRPAPASAPWPSTSSHST
  TP53 D148Pfs*21: with Replacement of residues 148 to 167 by PHPRPAPASAPWPSTSSHST
  TP53 D148Pfs*23: with Replacement of residues 148 to 169 by PRHGHLQAVTAHDGGCEALPPP
  TP53 D184Afs*62: with Replacement of residues 184 to 244 by AMVWPLLSILSEWKEICVWSIWMTETLFDIVWWCPMSRLRLALTVPPSTTTTCVTVPAWAA
  TP53 D184Efs*24: with Replacement of residues 184 to 206 by ERWSGPSSASYPSGRKFACGVFG
  TP53 D184Efs*64: with Replacement of residues 184 to 246 by EIAMVWPLLSILSEWKEICVWSIWMTETLFDIVWWCPMSRLRLALTVPPSTTTTCVTVPAWAA
  TP53 D184Ifs*63: with Replacement of residues 184 to 245 by IAMVWPLLSILSEWKEICVWSIWMTETLFDIVWWCPMSRLRLALTVPPSTTTTCVTVPAWAA
  TP53 D184Rfs*2: with Replacement of residues 184 to 184 by R
  TP53 D184Vfs*63: with Replacement of residues 184 to 245 by VAMVWPLLSILSEWKEICVWSIWMTETLFDIVWWCPMSRLRLALTVPPSTTTTCVTVPAWAA
  TP53 D186Mfs*61: with Replacement of residues 186 to 245 by MVWPLLSILSEWKEICVWSIWMTETLFDIVWWCPMSRLRLALTVPPSTTTTCVTVPAWAA
  TP53 D186Wfs*22: with Replacement of residues 186 to 206 by WSGPSSASYPSGRKFACGVFG
  TP53 D207Afs*39: with Replacement of residues 207 to 244 by AETLFDIVWWCPMSRLRLALTVPPSTTTTCVTVPAWAA
  TP53 D207Efs*6: with Replacement of residues 207 to 211 by EHFST
  TP53 D207Ffs*3: with Replacement of residues 207 to 208 by FG
  TP53 D207Gfs*2: with Replacement of residues 207 to 207 by G
  TP53 D207Gfs*8: with Replacement of residues 207 to 213 by GQKHFST
  TP53 D207Kfs*6: with Replacement of residues 207 to 211 by KHFST
  TP53 D207Lfs*41: with Replacement of residues 207 to 246 by LMTETLFDIVWWCPMSRLRLALTVPPSTTTTCVTVPAWAA
  TP53 D207Mfs*40: with Replacement of residues 207 to 245 by MTETLFDIVWWCPMSRLRLALTVPPSTTTTCVTVPAWAA
  TP53 D208Afs*39: with Replacement of residues 208 to 245 by AETLFDIVWWCPMSRLRLALTVPPSTTTTCVTVPAWAA
  TP53 D208Efs*38: with Replacement of residues 208 to 244 by ETLFDIVWWCPMSRLRLALTVPPSTTTTCVTVPAWAA
  TP53 D208Efs*7: with Replacement of residues 208 to 213 by EKHFST
  TP53 D208Ffs*35: with Replacement of residues 208 to 241 by FDIVWWCPMSRLRLALTVPPSTTTTCVTVPAWAA
  TP53 D208Ffs*42: with Replacement of residues 208 to 248 by FGWTETLFDIVWWCPMSRLRLALTVPPSTTTTCVTVPAWAA
  TP53 D21Tfs*23: with Replacement of residues 21 to 42 by TYGNYFLKTTFCPPCRPKQWMI
  TP53 D228Lfs*11: with Replacement of residues 228 to 237 by LYHHPLQLHV
  TP53 D228Tfs*12: with Replacement of residues 228 to 238 by TTCVTVPAWAA
  TP53 D228Tfs*19: with Replacement of residues 228 to 245 by TVPPSTTTTCVTVPAWAA
  TP53 D228Vfs*18: with Replacement of residues 228 to 244 by VPPSTTTTCVTVPAWAA
  TP53 D259Afs*86: with Replacement of residues 259 to 343 by APVVIYWDGTALRCVFVPVLGETGAQRKRISARKGSLTTSCPQGALSEHCPTTPAPLPSQRRNHWMENISPFRSVGVSASRCSES
  TP53 D259Qfs*3: with Replacement of residues 259 to 260 by QW
  TP53 D259Rfs*5: with Replacement of residues 259 to 262 by RLQW
  TP53 D259Tfs*86: with Replacement of residues 259 to 343 by TPVVIYWDGTALRCVFVPVLGETGAQRKRISARKGSLTTSCPQGALSEHCPTTPAPLPSQRRNHWMENISPFRSVGVSASRCSES
  TP53 D281Afs*26: with Replacement of residues 281 to 305 by AGPAHRGRESPQERGASPRAAPREH
  TP53 D281Efs*18: with Replacement of residues 281 to 297 by ESPQERGASPRAAPREH
  TP53 D281Efs*26: with Replacement of residues 281 to 305 by ERPAHRGRESPQERGASPRAAPREH
  TP53 D281Pfs*24: with Replacement of residues 281 to 303 by PAHRGRESPQERGASPRAAPREH
  TP53 D281Tfs*64: with Replacement of residues 281 to 343 by TGAQRKRISARKGSLTTSCPQGALSEHCPTTPAPLPSQRRNHWMENISPFRSVGVSASRCSES
  TP53 D324Afs*29: with Replacement of residues 324 to 351 by ASQRRNHWMENISPFRSVGVSASRCSES
  TP53 D324Rfs*13: with Replacement of residues 324 to 335 by RWRIFHPSDPWA
  TP53 D324Vfs*21: with Replacement of residues 324 to 343 by VENISPFRSVGVSASRCSES
  TP53 D41Gfs*2: with Replacement of residues 41 to 41 by G
  TP53 D41Mfs*3: with Replacement of residues 41 to 42 by MI
  TP53 D42Qfs*5: with Replacement of residues 42 to 45 by QWMI
  TP53 D48Efs*75: with Replacement of residues 48 to 121 by EILNNGSLKTQVQMKLPECQRLLPPWPLHQQLLHRRPLHQPPPGPCHLLSLPRKPTRAATVSVWASCILGQPSL
  TP53 D48Gfs*4: with Replacement of residues 48 to 50 by GRY
  TP53 D48Tfs*75: with Replacement of residues 48 to 121 by TILNNGSLKTQVQMKLPECQRLLPPWPLHQQLLHRRPLHQPPPGPCHLLSLPRKPTRAATVSVWASCILGQPSL
  TP53 D49Efs*3: with Replacement of residues 49 to 50 by EY
  TP53 D49Yfs*2: with Replacement of residues 49 to 49 by Y
  TP53 D57Kfs*67: with Replacement of residues 57 to 122 by KTQVQMKLPECQRLLPPWPLHQQLLHRRPLHQPPPGPCHLLSLPRKPTRAATVSVWASCILGQPSL
  TP53 D57Sfs*86: with Replacement of residues 57 to 141 by SSQNARGCSPRGPCTSSSYTGGPCTSPLLAPVIFCPFPENLPGQLRFPSGLLAFWDSQVCDLHVLPCPQQDVLPTGQDLPCAAVG
  TP53 D57Tfs*72: with Replacement of residues 57 to 127 by TQVQMKTQVQMKLPECQRLLPPWPLHQQLLHRRPLHQPPPGPCHLLSLPRKPTRAATVSVWASCILGQPSL
  TP53 D57Vfs*64: with Replacement of residues 57 to 119 by VQMKLPECQRLLPPWPLHQQLLHRRPLHQPPPGPCHLLSLPRKPTRAATVSVWASCILGQPSL
  TP53 D61Vfs*62: with Replacement of residues 61 to 121 by VKLPECQRLLPPWPLHQQLLHRRPLHQPPPGPCHLLSLPRKPTRAATVSVWASCILGQPSL
  TP53 E171Gfs*4: with Replacement of residues 171 to 173 by GRL
  TP53 E171Gfs*9: with Replacement of residues 171 to 178 by GCEALPPP
  TP53 E171Lfs*2: with Replacement of residues 171 to 171 by L
  TP53 E171Mfs*61: with Replacement of residues 171 to 230 by MVWPLLSILSEWKEICVWSIWMTETLFDIVWWCPMSRLRLALTVPPSTTTTCVTVPAWAA
  TP53 E171Rfs*3: with Replacement of residues 171 to 172 by RL
  TP53 E180Afs*65: with Replacement of residues 180 to 243 by AQIAMVWPLLSILSEWKEICVWSIWMTETLFDIVWWCPMSRLRLALTVPPSTTTTCVTVPAWAA
  TP53 E180Sfs*67: with Replacement of residues 180 to 245 by SAAQIAMVWPLLSILSEWKEICVWSIWMTETLFDIVWWCPMSRLRLALTVPPSTTTTCVTVPAWAA
  TP53 E198Afs*7: with Replacement of residues 198 to 203 by ACGVFG
  TP53 E198Gfs*11: with Replacement of residues 198 to 207 by GRKFACGVFG
  TP53 E198Ifs*47: with Replacement of residues 198 to 243 by ICVWSIWMTETLFDIVWWCPMSRLRLALTVPPSTTTTCVTVPAWAA
  TP53 E198Kfs*49: with Replacement of residues 198 to 245 by KEICVWSIWMTETLFDIVWWCPMSRLRLALTVPPSTTTTCVTVPAWAA
  TP53 E198Wfs*44: with Replacement of residues 198 to 240 by WSIWMTETLFDIVWWCPMSRLRLALTVPPSTTTTCVTVPAWAA
  TP53 E204Gfs*46: with Replacement of residues 204 to 248 by GVWSIWMTETLFDIVWWCPMSRLRLALTVPPSTTTTCVTVPAWAA
  TP53 E204Sfs*43: with Replacement of residues 204 to 245 by SIWMTETLFDIVWWCPMSRLRLALTVPPSTTTTCVTVPAWAA
  TP53 E204Tfs*39: with Replacement of residues 204 to 241 by TETLFDIVWWCPMSRLRLALTVPPSTTTTCVTVPAWAA
  TP53 E204Vfs*4: with Replacement of residues 204 to 206 by VFG
  TP53 E204Wfs*41: with Replacement of residues 204 to 243 by WMTETLFDIVWWCPMSRLRLALTVPPSTTTTCVTVPAWAA
  TP53 E204Wfs*44: with Replacement of residues 204 to 246 by WSIWMTETLFDIVWWCPMSRLRLALTVPPSTTTTCVTVPAWAA
  TP53 E221Afs*2: with Replacement of residues 221 to 221 by A
  TP53 E221Gfs*25: with Replacement of residues 221 to 244 by GLRLALTVPPSTTTTCVTVPAWAA
  TP53 E221Gfs*26: with Replacement of residues 221 to 245 by GRLRLALTVPPSTTTTCVTVPAWAA
  TP53 E221Sfs*26: with Replacement of residues 221 to 245 by SRLRLALTVPPSTTTTCVTVPAWAA
  TP53 E221Vfs*4: with Replacement of residues 221 to 223 by VAA
  TP53 E224Afs*2: with Replacement of residues 224 to 224 by A
  TP53 E224Gfs*4: with Replacement of residues 224 to 226 by GWL
  TP53 E224Rfs*23: with Replacement of residues 224 to 245 by RLALTVPPSTTTTCVTVPAWAA
  TP53 E258Gfs*6: with Replacement of residues 258 to 262 by GRLQW
  TP53 E258Kfs*87: with Replacement of residues 258 to 343 by KTPVVIYWDGTALRCVFVPVLGETGAQRKRISARKGSLTTSCPQGALSEHCPTTPAPLPSQRRNHWMENISPFRSVGVSASRCSES
  TP53 E258Pfs*85: with Replacement of residues 258 to 341 by PVVIYWDGTALRCVFVPVLGETGAQRKRISARKGSLTTSCPQGALSEHCPTTPAPLPSQRRNHWMENISPFRSVGVSASRCSES
  TP53 E271Gfs*34: with Replacement of residues 271 to 303 by GACLCLSWERPAHRGRESPQERGASPRAAPREH
  TP53 E271Gfs*73: with Replacement of residues 271 to 342 by GVFVPVLGETGAQRKRISARKGSLTTSCPQGALSEHCPTTPAPLPSQRRNHWMENISPFRSVGVSASRCSES
  TP53 E271Gfs*74: with Replacement of residues 271 to 343 by GCVFVPVLGETGAQRKRISARKGSLTTSCPQGALSEHCPTTPAPLPSQRRNHWMENISPFRSVGVSASRCSES
  TP53 E285Gfs*20: with Replacement of residues 285 to 303 by GRESPQERGASPRAAPREH
  TP53 E285Rfs*13: with Replacement of residues 285 to 296 by RGASPRAAPREH
  TP53 E285Rfs*21: with Replacement of residues 285 to 304 by RGRESPQERGASPRAAPREH
  TP53 E285Rfs*54: with Replacement of residues 285 to 337 by RKGSLTTSCPQGALSEHCPTTPAPLPSQRRNHWMENISPFRSVGVSASRCSES
  TP53 E285Rfs*60: with Replacement of residues 285 to 343 by RKRISARKGSLTTSCPQGALSEHCPTTPAPLPSQRRNHWMENISPFRSVGVSASRCSES
  TP53 E286Hfs*22: with Replacement of residues 286 to 306 by HRGRESPQERGASPRAAPREH
  TP53 E286Kfs*59: with Replacement of residues 286 to 343 by KRISARKGSLTTSCPQGALSEHCPTTPAPLPSQRRNHWMENISPFRSVGVSASRCSES
  TP53 E286Sfs*17: with Replacement of residues 286 to 301 by SPQERGASPRAAPREH
  TP53 E287Kfs*53: with Replacement of residues 287 to 338 by KGSLTTSCPQGALSEHCPTTPAPLPSQRRNHWMENISPFRSVGVSASRCSES
  TP53 E287Sfs*17: with Replacement of residues 287 to 302 by SPQERGASPRAAPREH
  TP53 E294Afs*11: with Replacement of residues 294 to 303 by ASPRAAPREH
  TP53 E294Gfs*12: with Replacement of residues 294 to 304 by GASPRAAPREH
  TP53 E294Sfs*51: with Replacement of residues 294 to 343 by SLTTSCPQGALSEHCPTTPAPLPSQRRNHWMENISPFRSVGVSASRCSES
  TP53 E294Vfs*12: with Replacement of residues 294 to 304 by VASPRAAPREH
  TP53 E298Cfs*46: with Replacement of residues 298 to 342 by CPQGALSEHCPTTPAPLPSQRRNHWMENISPFRSVGVSASRCSES
  TP53 E298Dfs*47: with Replacement of residues 298 to 343 by DCPQGALSEHCPTTPAPLPSQRRNHWMENISPFRSVGVSASRCSES
  TP53 E298Dfs*7: with Replacement of residues 298 to 303 by DAPREH
  TP53 E298Gfs*43: with Replacement of residues 298 to 339 by GALSEHCPTTPAPLPSQRRNHWMENISPFRSVGVSASRCSES
  TP53 E298Sfs*47: with Replacement of residues 298 to 343 by SCPQGALSEHCPTTPAPLPSQRRNHWMENISPFRSVGVSASRCSES
  TP53 E298Tfs*48: with Replacement of residues 298 to 344 by TSCPQGALSEHCPTTPAPLPSQRRNHWMENISPFRSVGVSASRCSES
  TP53 E51Dfs*72: with Replacement of residues 51 to 121 by DNGSLKTQVQMKLPECQRLLPPWPLHQQLLHRRPLHQPPPGPCHLLSLPRKPTRAATVSVWASCILGQPSL
  TP53 E51Gfs*6: with Replacement of residues 51 to 55 by GTMVH
  TP53 E51Nfs*72: with Replacement of residues 51 to 121 by NNGSLKTQVQMKLPECQRLLPPWPLHQQLLHRRPLHQPPPGPCHLLSLPRKPTRAATVSVWASCILGQPSL
  TP53 E51Pfs*59: with Replacement of residues 51 to 108 by PECQRLLPPWPLHQQLLHRRPLHQPPPGPCHLLSLPRKPTRAATVSVWASCILGQPSL
  TP53 E56Kfs*67: with Replacement of residues 56 to 121 by KTQVQMKLPECQRLLPPWPLHQQLLHRRPLHQPPPGPCHLLSLPRKPTRAATVSVWASCILGQPSL
  TP53 E56Rfs*6: with Replacement of residues 56 to 60 by RPRSR
  TP53 E56Vfs*73: with Replacement of residues 56 to 127 by VWVQVYKTQVQMKLPECQRLLPPWPLHQQLLHRRPLHQPPPGPCHLLSLPRKPTRAATVSVWASCILGQPSL

These steps make up the pathway: Loss of function of TP53 in cancer due to loss of tetramerization ability
Reactome R-HSA-9723905